EC 5.1.2.2: mandelate racemase (BRENDA) (part 2 of 4)
Reaction: (S)-Mandelate = (R)-mandelate
KM in Pseudomonas putida: 0.63 mM for D-mandelate [Kenyon 1979]; 0.1 mM for D(-)-mandelate (in presence of 1 mM Mg2+) [Hegeman 1970a]; 0.093 mM for D-mandelate [Hegeman 1970b]; 0.1 mM for D(-)-mandelate (4-chloro-D-mandelate) [Hegeman 1970b]; 0.256 mM for 4-Bromo-D-mandelate [Hegeman 1970b]; 0.29 mM for 4-Hydroxy-D-mandelate [Hegeman 1970b]; 0.33 mM for 4-Methoxy-D-mandelate [Hegeman 1970b]; 1.5 mM for (R)-mandelate (D270N mutant) [Schafer 1996]; 2.1 mM for (S)-Mandelate (D270N mutant) [Schafer 1996]; 3.5 mM for (R)-2-hydroxy-3-butenoic acid [Li 1995]; 0.34 mM for (R)-mandelate (wild type) [Kallarakal 1995]; 0.35 mM for (S)-Mandelate (wild type) [Kallarakal 1995]; 0.59 mM for (S)-Mandelate (mutant K166R) [Kallarakal 1995]; 1.4 mM for (S)-Mandelate (mutant K166R) [Kallarakal 1995]; 0.4 mM for (R)-mandelate (wild type enzyme) [Mitra 1995]; 2.4 mM for (R)-mandelate (E317Q mutant) [Mitra 1995]; 0.62 mM for (S)-Mandelate [ST.Maurice 2000]; 0.62 mM for (S)-Mandelate (25°C, pH 7.5, wild-type enzyme) [ST.Maurice 2000]; 0.81 mM for (R)-mandelate [ST.Maurice 2000]; 0.81 mM for (R)-mandelate (25°C, pH 7.5, wild-type enzyme) [ST.Maurice 2000]; 1.4 mM for (S)-Mandelate (25°C, pH 7.5, mutant enzyme N197A) [ST.Maurice 2000]; 5.4 mM for (R)-mandelate (25°C, pH 7.5, mutant enzyme N197A) [ST.Maurice 2000]; 0.41 mM for (S)-2-naphthylglycolate (25°C, pH 7.5) [St Maurice 2004]; 0.46 mM for (R)-2-naphthylglycolate (25°C, pH 7.5) [St Maurice 2004]; 0.29 mM for (R)-mandelate (mutant enzyme F52W/Y64W) [Siddiqi 2005]; 0.35 mM for (R)-2-naphthylglycolate (mutant enzyme F52W/Y54W) [Siddiqi 2005]; 0.41 mM for (S)-2-naphthylglycolate (wild-type enzyme) [Siddiqi 2005]; 0.46 mM for (R)-2-naphthylglycolate (wild-type enzyme) [Siddiqi 2005]; 0.54 mM for (S)-Mandelate (wild-type enzyme) [Siddiqi 2005]; 0.7 mM for (R)-mandelate (wild-type enzyme) [Siddiqi 2005]; 1.1 mM for (R)-mandelate (mutant enzyme Y54W) [Siddiqi 2005]; 1.5 mM for (S)-2-naphthylglycolate (mutant enzyme F52W/Y54W) [Siddiqi 2005]; 2.5 mM for (R)-mandelate (mutant enzyme F52W) [Siddiqi 2005]; 2.9 mM for (S)-Mandelate (mutant enzyme Y54W) [Siddiqi 2005]; 3.3 mM for (S)-Mandelate (mutant enzyme F52W) [Siddiqi 2005]; 3.8 mM for (S)-Mandelate (mutant enzyme F52W/Y64W) [Siddiqi 2005]; 0.44 mM for (R)-mandelate (pH 7.5) [Burley 2005]; 0.95 mM for (R)-mandelate (pH 6.3) [Burley 2005]; 2.02 mM for (R)-mandelate (pH 8.7) [Burley 2005]; 0.548 mM for (S)-Mandelate [Choi 2007]; 0.04 mM for Mg2+ (pH 7.5, mutant V22A, addition of either 10 mM (R)- or (S)-mandelate) [Bourque 2008]
KM in Pseudomonas putida: 0.04 mM for Mg2+ (pH 7.5, mutant V22F, addition of either 10 mM (R)- or (S)-mandelate) [Bourque 2008]; 0.05 mM for Mg2+ (pH 7.5, mutant V26F, addition of either 10 mM (R)- or (S)-mandelate) [Bourque 2008]; 0.08 mM for Mg2+ (pH 7.5, mutant V29A, addition of either 10 mM (R)- or (S)-mandelate) [Bourque 2008]; 0.12 mM for Mg2+ (pH 7.5, mutant V26L, addition of either 10 mM (R)- or (S)-mandelate) [Bourque 2008]; 0.15 mM for Mg2+ (pH 7.5, mutant V26A, addition of either 10 mM (R)- or (S)-mandelate) [Bourque 2008]; 0.22 mM for Mg2+ (pH 7.5, mutant V29F, addition of either 10 mM (R)- or (S)-mandelate) [Bourque 2008]; 0.29 mM for Mg2+ (pH 7.5, mutant T24S, addition of either 10 mM (R)- or (S)-mandelate) [Bourque 2008]; 0.34 mM for Mg2+ (pH 7.5, wild-type, addition of either 10 mM (R)- or (S)-mandelate) [Bourque 2008]; 0.47 mM for Mg2+ (pH 7.5, mutant V29L, addition of either 10 mM (R)- or (S)-mandelate) [Bourque 2008]; 0.51 mM for Mg2+ (pH 7.5, mutant V26A/V29L, addition of either 10 mM (R)- or (S)-mandelate) [Bourque 2008]; 0.55 mM for (S)-2-naphthylglycolate (mutant V29F, pH 7.5, 25°C) [Bourque 2008]; 0.55 mM for (S)-2-naphthylglycolate (pH 7.5 at 25°C, 3.3 mM Mg2+, mutant V29F) [Bourque 2008]; 0.6 mM for (S)-Mandelate (mutant V29L, pH 7.5, 25°C) [Bourque 2008]; 0.6 mM for (S)-Mandelate (pH 7.5 at 25°C, 3.3 mM Mg2+, mutant V29L) [Bourque 2008]; 0.62 mM for (S)-2-naphthylglycolate (mutant V22F, pH 7.5, 25°C) [Bourque 2008]; 0.62 mM for (S)-2-naphthylglycolate (mutant V26L, pH 7.5, 25°C) [Bourque 2008]; 0.62 mM for (S)-2-naphthylglycolate (pH 7.5 at 25°C, 3.3 mM Mg2+, mutant V22F) [Bourque 2008]; 0.62 mM for (S)-2-naphthylglycolate (pH 7.5 at 25°C, 3.3 mM Mg2+, mutant V26L) [Bourque 2008]; 0.64 mM for Mg2+ (pH 7.5, mutant A25V, addition of either 10 mM (R)- or (S)-mandelate) [Bourque 2008]; 0.74 mM for (S)-2-naphthylglycolate (mutant V26A, pH 7.5, 25°C) [Bourque 2008]; 0.74 mM for (S)-2-naphthylglycolate (pH 7.5 at 25°C, 3.3 mM Mg2+, mutant V26A) [Bourque 2008]; 0.8 mM for (S)-2-naphthylglycolate (mutant V29L, pH 7.5, 25°C) [Bourque 2008]; 0.8 mM for (S)-2-naphthylglycolate (pH 7.5 at 25°C, 3.3 mM Mg2+, mutant V29L) [Bourque 2008]; 0.9 mM for (R)-mandelate (mutant V29F, pH 7.5, 25°C) [Bourque 2008]; 0.9 mM for (R)-mandelate (pH 7.5 at 25°C, 3.3 mM Mg2+, mutant V29F) [Bourque 2008]; 0.91 mM for (R)-mandelate (mutant V26A, pH 7.5, 25°C) [Bourque 2008]; 0.91 mM for (R)-mandelate (pH 7.5 at 25°C, 3.3 mM Mg2+, mutant V26A) [Bourque 2008]; 0.93 mM for (S)-2-naphthylglycolate (mutant V29A, pH 7.5, 25°C) [Bourque 2008]
KM in Pseudomonas putida: 0.93 mM for (S)-2-naphthylglycolate (pH 7.5 at 25°C, 3.3 mM Mg2+, mutant V29A) [Bourque 2008]; 0.97 mM for (S)-Mandelate (wild-type, pH 7.5, 25°C) [Bourque 2008]; 0.97 mM for (S)-Mandelate (pH 7.5 at 25°C, 3.3 mM Mg2+, wild-type) [Bourque 2008]; 1 mM for (S)-2-naphthylglycolate (wild-type, pH 7.5, 25°C) [Bourque 2008]; 1 mM for (S)-2-naphthylglycolate (pH 7.5 at 25°C, 3.3 mM Mg2+, wild-type) [Bourque 2008]; 1.07 mM for (S)-Mandelate (pH 7.5 at 25°C, 20 mM Mg2+, wild-type) [Bourque 2008]; 1.07 mM for (S)-Mandelate (wild-type, pH 7.5, 25°C, presence of 20 mM Mg2+) [Bourque 2008]; 1.1 mM for (R)-mandelate (mutant A25V, pH 7.5, 25°C) [Bourque 2008]; 1.1 mM for (S)-Mandelate (mutant V26A/V29L, pH 7.5, 25°C) [Bourque 2008]; 1.1 mM for (S)-Mandelate (mutant V26F, pH 7.5, 25°C) [Bourque 2008]; 1.1 mM for (S)-2-naphthylglycolate (mutant V26F, pH 7.5, 25°C) [Bourque 2008]; 1.1 mM for (S)-Mandelate (mutant V26L, pH 7.5, 25°C) [Bourque 2008]; 1.1 mM for (S)-Mandelate (mutant V29F, pH 7.5, 25°C) [Bourque 2008]; 1.1 mM for (R)-2-naphthylglycolate (mutant V29F, pH 7.5, 25°C) [Bourque 2008]; 1.1 mM for (R)-mandelate (pH 7.5 at 25°C, 3.3 mM Mg2+, mutant A25V) [Bourque 2008]; 1.1 mM for (S)-Mandelate (pH 7.5 at 25°C, 3.3 mM Mg2+, mutant V26A/V29L) [Bourque 2008]; 1.1 mM for (S)-Mandelate (pH 7.5 at 25°C, 3.3 mM Mg2+, mutant V26F) [Bourque 2008]; 1.1 mM for (S)-2-naphthylglycolate (pH 7.5 at 25°C, 3.3 mM Mg2+, mutant V26F) [Bourque 2008]; 1.1 mM for (S)-Mandelate (pH 7.5 at 25°C, 3.3 mM Mg2+, mutant V26L) [Bourque 2008]; 1.1 mM for (S)-Mandelate (pH 7.5 at 25°C, 3.3 mM Mg2+, mutant V29F) [Bourque 2008]; 1.1 mM for (R)-2-naphtylglycolate (pH 7.5 at 25°C, 3.3 mM Mg2+, mutant V29F) [Bourque 2008]; 1.2 mM for (R)-mandelate (wild-type, pH 7.5, 25°C) [Bourque 2008]; 1.2 mM for (R)-2-naphthylglycolate (wild-type, pH 7.5, 25°C) [Bourque 2008]; 1.2 mM for (R)-mandelate (pH 7.5 at 25°C, 3.3 mM Mg2+, wild-type) [Bourque 2008]; 1.2 mM for (R)-2-naphtylglycolate (pH 7.5 at 25°C, 3.3 mM Mg2+, wild-type) [Bourque 2008]; 1.3 mM for (R)-2-naphthylglycolate (mutant V26L, pH 7.5, 25°C) [Bourque 2008]; 1.3 mM for (R)-2-naphtylglycolate (pH 7.5 at 25°C, 3.3 mM Mg2+, mutant V26L) [Bourque 2008]; 1.4 mM for (S)-2-naphthylglycolate (mutant T24S, pH 7.5, 25°C) [Bourque 2008]; 1.4 mM for (R)-mandelate (mutant V26A/V29L, pH 7.5, 25°C) [Bourque 2008]; 1.4 mM for (S)-2-naphthylglycolate (pH 7.5 at 25°C, 3.3 mM Mg2+, mutant T24S) [Bourque 2008]; 1.4 mM for (R)-mandelate (pH 7.5 at 25°C, 3.3 mM Mg2+, mutant V26A/V29L) [Bourque 2008]
KM in Pseudomonas putida: 1.47 mM for (R)-mandelate (pH 7.5 at 25°C, 20 mM Mg2+, wild-type) [Bourque 2008]; 1.47 mM for (R)-mandelate (wild-type, pH 7.5, 25°C, presence of 20 mM Mg2+) [Bourque 2008]; 1.5 mM for (S)-Mandelate (mutant V22I/V29L, pH 7.5, 25°C, presence of 20 mM Mg2+) [Bourque 2008]; 1.5 mM for (S)-Mandelate (pH 7.5 at 25°C, 3.3 mM Mg2+, mutant V26A/V29L) [Bourque 2008]; 1.55 mM for (S)-2-naphthylglycolate (mutant V22A, pH 7.5, 25°C) [Bourque 2008]; 1.55 mM for (S)-2-naphthylglycolate (pH 7.5 at 25°C, 3.3 mM Mg2+, mutant V22A) [Bourque 2008]; 1.6 mM for (R)-2-naphthylglycolate (mutant V29L, pH 7.5, 25°C) [Bourque 2008]; 1.6 mM for (S)-2-naphthylglycolate (pH 7.5 at 25°C, 20 mM Mg2+, wild-type) [Bourque 2008]; 1.6 mM for (R)-2-naphtylglycolate (pH 7.5 at 25°C, 3.3 mM Mg2+, mutant V29L) [Bourque 2008]; 1.6 mM for (S)-2-naphthylglycolate (wild-type, pH 7.5, 25°C, presence of 20 mM Mg2+) [Bourque 2008]; 1.67 mM for (S)-2-naphthylglycolate (mutant A25V, pH 7.5, 25°C) [Bourque 2008]; 1.67 mM for (S)-2-naphthylglycolate (pH 7.5 at 25°C, 3.3 mM Mg2+, mutant A25V) [Bourque 2008]; 1.7 mM for (S)-Mandelate (mutant V22I, pH 7.5, 25°C, presence of 20 mM Mg2+) [Bourque 2008]; 1.7 mM for (S)-Mandelate (mutant V26A, pH 7.5, 25°C) [Bourque 2008]; 1.7 mM for (S)-2-naphthylglycolate (mutant V26A/V29L, pH 7.5, 25°C) [Bourque 2008]; 1.7 mM for (R)-2-naphthylglycolate (mutant V26F, pH 7.5, 25°C) [Bourque 2008]; 1.7 mM for (R)-mandelate (mutant V26L, pH 7.5, 25°C) [Bourque 2008]; 1.7 mM for (R)-mandelate (mutant V29L, pH 7.5, 25°C) [Bourque 2008]; 1.7 mM for (S)-Mandelate (pH 7.5 at 25°C, 3.3 mM Mg2+, mutant V22I) [Bourque 2008]; 1.7 mM for (S)-Mandelate (pH 7.5 at 25°C, 3.3 mM Mg2+, mutant V26A) [Bourque 2008]; 1.7 mM for (S)-2-naphthylglycolate (pH 7.5 at 25°C, 3.3 mM Mg2+, mutant V26A/V29L) [Bourque 2008]; 1.7 mM for (R)-2-naphtylglycolate (pH 7.5 at 25°C, 3.3 mM Mg2+, mutant V26F) [Bourque 2008]; 1.7 mM for (R)-mandelate (pH 7.5 at 25°C, 3.3 mM Mg2+, mutant V26L) [Bourque 2008]; 1.7 mM for (R)-mandelate (pH 7.5 at 25°C, 3.3 mM Mg2+, mutant V29L) [Bourque 2008]; 1.8 mM for (S)-Mandelate (mutant A25V, pH 7.5, 25°C) [Bourque 2008]; 1.8 mM for (R)-mandelate (mutant V26F, pH 7.5, 25°C) [Bourque 2008]; 1.8 mM for (R)-2-naphthylglycolate (mutant V29A, pH 7.5, 25°C) [Bourque 2008]; 1.8 mM for (S)-Mandelate (pH 7.5 at 25°C, 3.3 mM Mg2+, mutant A25V) [Bourque 2008]; 1.8 mM for (R)-mandelate (pH 7.5 at 25°C, 3.3 mM Mg2+, mutant V26F) [Bourque 2008]; 1.8 mM for (R)-2-naphtylglycolate (pH 7.5 at 25°C, 3.3 mM Mg2+, mutant V29A) [Bourque 2008]
KM in Pseudomonas putida: 1.9 mM for (R)-2-naphthylglycolate (mutant A25V, pH 7.5, 25°C) [Bourque 2008]; 1.9 mM for (R)-2-naphthylglycolate (mutant V22A, pH 7.5, 25°C) [Bourque 2008]; 1.9 mM for (R)-2-naphtylglycolate (pH 7.5 at 25°C, 3.3 mM Mg2+, mutant A25V) [Bourque 2008]; 1.9 mM for (R)-2-naphtylglycolate (pH 7.5 at 25°C, 3.3 mM Mg2+, mutant V22A) [Bourque 2008]; 2.1 mM for (R)-2-naphthylglycolate (mutant V26A, pH 7.5, 25°C) [Bourque 2008]; 2.1 mM for (R)-2-naphtylglycolate (pH 7.5 at 25°C, 3.3 mM Mg2+, mutant V26A) [Bourque 2008]; 2.2 mM for (R)-2-naphthylglycolate (mutant V22F, pH 7.5, 25°C) [Bourque 2008]; 2.2 mM for (R)-2-naphtylglycolate (pH 7.5 at 25°C, 3.3 mM Mg2+, mutant V22F) [Bourque 2008]; 2.4 mM for (S)-2-naphthylglycolate (mutant V22I/V29L, pH 7.5, 25°C, presence of 20 mM Mg2+) [Bourque 2008]; 2.4 mM for (S)-2-naphthylglycolate (pH 7.5 at 25°C, 3.3 mM Mg2+, mutant V26A/V29L) [Bourque 2008]; 2.8 mM for (R)-mandelate (mutant T24S, pH 7.5, 25°C) [Bourque 2008]; 2.8 mM for (R)-mandelate (mutant V22I/V29L, pH 7.5, 25°C, presence of 20 mM Mg2+) [Bourque 2008]; 2.8 mM for (R)-mandelate (pH 7.5 at 25°C, 3.3 mM Mg2+, mutant T24S) [Bourque 2008]; 2.8 mM for (R)-mandelate (pH 7.5 at 25°C, 3.3 mM Mg2+, mutant V22I/V29L) [Bourque 2008]; 2.9 mM for (R)-mandelate (mutant V22I, pH 7.5, 25°C, presence of 20 mM Mg2+) [Bourque 2008]; 2.9 mM for (S)-2-naphthylglycolate (mutant V22I, pH 7.5, 25°C, presence of 20 mM Mg2+) [Bourque 2008]; 2.9 mM for (R)-mandelate (pH 7.5 at 25°C, 3.3 mM Mg2+, mutant V22I) [Bourque 2008]; 2.9 mM for (S)-2-naphthylglycolate (pH 7.5 at 25°C, 3.3 mM Mg2+, mutant V22I) [Bourque 2008]; 3 mM for (S)-Mandelate (mutant T24S, pH 7.5, 25°C) [Bourque 2008]; 3 mM for (S)-Mandelate (pH 7.5 at 25°C, 3.3 mM Mg2+, mutant T24S) [Bourque 2008]; 3.2 mM for (R)-2-naphthylglycolate (mutant T24S, pH 7.5, 25°C) [Bourque 2008]; 3.2 mM for (R)-2-naphtylglycolate (pH 7.5 at 25°C, 3.3 mM Mg2+, mutant T24S) [Bourque 2008]; 3.4 mM for (S)-Mandelate (mutant V22A, pH 7.5, 25°C) [Bourque 2008]; 3.4 mM for (S)-Mandelate (pH 7.5 at 25°C, 3.3 mM Mg2+, mutant V22A) [Bourque 2008]; 3.5 mM for (R)-2-naphtylglycolate (pH 7.5 at 25°C, 20 mM Mg2+, wild-type) [Bourque 2008]; 3.5 mM for (R)-2-naphthylglycolate (wild-type, pH 7.5, 25°C, presence of 20 mM Mg2+) [Bourque 2008]; 3.7 mM for (R)-2-naphthylglycolate (mutant V22I/V29L, pH 7.5, 25°C, presence of 20 mM Mg2+) [Bourque 2008]; 3.7 mM for (R)-2-naphtylglycolate (pH 7.5 at 25°C, 3.3 mM Mg2+, mutant V22I/V29L) [Bourque 2008]
KM in Pseudomonas putida: 3.8 mM for Mg2+ (pH 7.5, mutant V22I, addition of either 10 mM (R)- or (S)-mandelate) [Bourque 2008]; 3.9 mM for (S)-Mandelate (mutant V29A, pH 7.5, 25°C) [Bourque 2008]; 3.9 mM for (S)-Mandelate (pH 7.5 at 25°C, 3.3 mM Mg2+, mutant V29A) [Bourque 2008]; 4.2 mM for (R)-2-naphthylglycolate (mutant V22I, pH 7.5, 25°C, presence of 20 mM Mg2+) [Bourque 2008]; 4.2 mM for (R)-2-naphtylglycolate (pH 7.5 at 25°C, 3.3 mM Mg2+, mutant V22I) [Bourque 2008]; 4.2 mM for Mg2+ (pH 7.5, mutant V22I/V29L, addition of either 10 mM (R)- or (S)-mandelate) [Bourque 2008]; 4.4 mM for (R)-mandelate (mutant V22A, pH 7.5, 25°C) [Bourque 2008]; 4.4 mM for (R)-mandelate (mutant V22F, pH 7.5, 25°C) [Bourque 2008]; 4.4 mM for (R)-2-naphthylglycolate (mutant V26A/V29L, pH 7.5, 25°C) [Bourque 2008]; 4.4 mM for (R)-mandelate (pH 7.5 at 25°C, 3.3 mM Mg2+, mutant V22A) [Bourque 2008]; 4.4 mM for (R)-mandelate (pH 7.5 at 25°C, 3.3 mM Mg2+, mutant V22F) [Bourque 2008]; 4.4 mM for (R)-2-naphtylglycolate (pH 7.5 at 25°C, 3.3 mM Mg2+, mutant V26A/V29L) [Bourque 2008]; 5 mM for (R)-mandelate (mutant V29A, pH 7.5, 25°C) [Bourque 2008]; 5 mM for (R)-mandelate (pH 7.5 at 25°C, 3.3 mM Mg2+, mutant V29A) [Bourque 2008]; 6.1 mM for (S)-Mandelate (mutant V22F, pH 7.5, 25°C) [Bourque 2008]; 6.1 mM for (S)-Mandelate (pH 7.5 at 25°C, 3.3 mM Mg2+, mutant V22F) [Bourque 2008]; 0.3 mM for (S)-Mandelate (recombinant mandelate racemase, putative misfolded form with N-terminal hexahistidine tag, Na-HEPES buffer (0.1 M, pH 7.5), 3.3 mM MgCl2) [Narmandakh 2010]; 0.6 mM for (S)-Mandelate (recombinant mrIII fusion protein bearing an N-terminal StrepII-tag and a C-terminal decahistidine tag, Na-HEPES buffer (0.1 M, pH 7.5), 3.3 mM MgCl2) [Narmandakh 2010]; 0.8 mM for (S)-Mandelate (recombinant mandelate racemase represents correctly folded enzyme with N-terminal hexahistidine tag, in Na-HEPES buffer (0.1 M, pH 7.5),3.3 mM MgCl2) [Narmandakh 2010]; 1.1 mM for (S)-Mandelate (recombinant mandelate racemase, replacement of the N-terminal hexahistidine tag by a StrepII-tag appears to ameliorate the folding problem yielding a single enzyme species, Na-HEPES buffer (0.1 M, pH 7.5), 3.3 mM MgCl2) [Narmandakh 2010]; Michaelis-Menten kinetics [Nagar 2011]; 1 mM for (S)-Mandelate (pH 7.5, 25°C, recombinant wild-type enzyme) [Nagar 2011, Nagar 2014]; 1.2 mM for (R)-mandelate (pH 7.5, 25°C, recombinant wild-type enzyme) [Nagar 2011, Nagar 2014]; 1.2 mM for (R)-trifluorolactate (pH 7.5, 25°C, recombinant wild-type enzyme) [Nagar 2011]
KM in Pseudomonas putida: 1.74 mM for (S)-trifluorolactate (pH 7.5, 25°C, recombinant wild-type enzyme) [Nagar 2011]; 1.13 mM for (R)-mandelamide (pH 7.5, 25°C, wild-type enzyme) [Gu 2014]; 1.2 mM for (2R)-2-naphthylglycolate (pH 7.5, 25°C, wild-type enzyme) [Gu 2014]; 1.24 mM for (R)-mandelamide (pH 7.5, 25°C, mutant V26L) [Gu 2014]; 1.27 mM for (R)-3-chloromandelate (pH 7.5, 25°C, mutant V29L) [Gu 2014]; 1.6 mM for (2R)-2-naphthylglycolate (pH 7.5, 25°C, mutant V29L) [Gu 2014]; 1.6-2 mM for (R)-3-chloromandelate (pH 7.5, 25°C, mutant Y54L) [Gu 2014]; 1.7-2 mM for (R)-3-chloromandelate (pH 7.5, 25°C, mutant L319F) [Gu 2014]; 1.87 mM for (R)-3-chloromandelate (pH 7.5, 25°C, mutant V26L) [Gu 2014]; 1.89 mM for (R)-3-chloromandelate (pH 7.5, 25°C, wild-type enzyme) [Gu 2014]; 1.9 mM for (R)-3-chloromandelate (pH 7.5, 25°C, mutant V26S) [Gu 2014]; 1.95 mM for (R)-3-chloromandelate (pH 7.5, 25°C, mutant Y54F) [Gu 2014]; 1.99 mM for (R)-3-chloromandelate (pH 7.5, 25°C, mutant V26I/Y54I) [Gu 2014]; 2.12 mM for (R)-3-chloromandelate (pH 7.5, 25°C, mutant V22I) [Gu 2014]; 2.17 mM for (R)-3-chloromandelate (pH 7.5, 25°C, mutant Y54V) [Gu 2014]; 2.22 mM for (R)-3-chloromandelate (pH 7.5, 25°C, mutant Y54A) [Gu 2014]; 2.4 mM for (R)-3-chloromandelate (pH 7.5, 25°C, mutant V22L) [Gu 2014]; 2.46 mM for (R)-3-chloromandelate (pH 7.5, 25°C, mutant V26I) [Gu 2014]; 3.02 mM for (R)-3-chloromandelate (pH 7.5, 25°C, mutant Y54I) [Gu 2014]; 3.5 mM for (2R)-2-naphthylglycolate (pH 7.5, 25°C, wild-type enzyme, in presence of 20 mM MgCl2) [Gu 2014]; 3.92 mM for (R)-3-chloromandelate (pH 7.5, 25°C, mutant V26I/Y54V) [Gu 2014]; 4.2 mM for (2R)-2-naphthylglycolate (pH 7.5, 25°C, mutant V22I) [Gu 2014]; 9.94 mM for (R)-2-chloromandelate (mutant V29I/Y45F, pH 7.5, 25°C) [Yang 2017]; 10.62 mM for (S)-2-chloromandelate (mutant V29I/Y45F, pH 7.5, 25°C) [Yang 2017]; 10.9 mM for (S)-2-chloromandelate (mutant Y45F, pH 7.5, 25°C) [Yang 2017]; 11.66 mM for (R)-2-chloromandelate (mutant Y45F, pH 7.5, 25°C) [Yang 2017]; 11.99 mM for (R)-2-chloromandelate (mutant V29I, pH 7.5, 25°C) [Yang 2017]; 13.74 mM for (S)-2-chloromandelate (mutant V22I/V29I, pH 7.5, 25°C) [Yang 2017]; 14.19 mM for (S)-2-chloromandelate (mutant V22I/Y45F, pH 7.5, 25°C) [Yang 2017]; 14.35 mM for (S)-2-chloromandelate (mutant V29I, pH 7.5, 25°C) [Yang 2017]; 14.52 mM for (R)-2-chloromandelate (mutant V22I/V29I/Y54F, pH 7.5, 25°C) [Yang 2017]; 14.82 mM for (R)-2-chloromandelate (wild-type enzyme, pH 7.5, 25°C) [Yang 2017]; 15.1 mM for (R)-2-chloromandelate (mutant V22I/V29I, pH 7.5, 25°C) [Yang 2017]
KM in Pseudomonas putida: 15.51 mM for (R)-2-chloromandelate (mutant V22I, pH 7.5, 25°C) [Yang 2017]; 15.97 mM for (R)-2-chloromandelate (mutant V22I/Y45F, pH 7.5, 25°C) [Yang 2017]; 17.74 mM for (S)-2-chloromandelate (wild-type enzyme, pH 7.5, 25°C) [Yang 2017]; 17.94 mM for (S)-2-chloromandelate (mutant V22I/V29I/Y54F, pH 7.5, 25°C) [Yang 2017]; 19.91 mM for (S)-2-chloromandelate (mutant V22I, pH 7.5, 25°C) [Yang 2017]
kcat in Pseudomonas putida: 1070 s-1 for D-mandelate [Kenyon 1979]; dependence of turnover number on pH [Schafer 1996, Landro 1991]; 0.018 s-1 for (R)-mandelate (D270N mutant) [Schafer 1996]; 0.037 s-1 for (S)-Mandelate (D270N mutant) [Schafer 1996]; 0.21 s-1 for (R)-mandelate (mutant K166R) [Schafer 1996]; 240 s-1 for (R)-2-hydroxy-3-butenoic acid [Li 1995]; 250 s-1 for (S)-2-Hydroxy-3-butenoic acid [Li 1995]; 440 s-1 for (S)-Mandelate (wild type enzyme) [Li 1995]; 0.46 s-1 for (S)-Mandelate (mutant K166R) [Kallarakal 1995]; 480 s-1 for (R)-mandelate (wild type enzyme) [Kallarakal 1995]; 0.11 s-1 for (R)-mandelate (mutant E317Q) [Stecher 1997]; 0.012 s-1 for (S)-Mandelate (mutant E317Q) [Mitra 1995]; 350 s-1 for (S)-Mandelate (wild type enzyme) [Mitra 1995]; 500 s-1 for (R)-mandelate (wild type enzyme) [Mitra 1995]; 2.5 s-1 for (S)-Mandelate (25°C, pH 7.5, mutant enzyme N197A) [ST.Maurice 2000]; 16.9 s-1 for (R)-mandelate (25°C, pH 7.5, mutant enzyme N197A) [ST.Maurice 2000]; 447 s-1 for (S)-Mandelate [ST.Maurice 2000]; 447 s-1 for (S)-Mandelate (25°C, pH 7.5, wild-type enzyme) [ST.Maurice 2000]; 514 s-1 for (R)-mandelate [ST.Maurice 2000]; 514 s-1 for (R)-mandelate (25°C, pH 7.5, wild-type enzyme) [ST.Maurice 2000]; the turnover number of the mutant enzyme is unaffected by varying solvent viscosity [St Maurice 2002]; 25 s-1 for (S)-2-naphthylglycolate (25°C, pH 7.5) [St Maurice 2004]; 33 s-1 for (R)-2-naphthylglycolate (25°C, pH 7.5) [St Maurice 2004]; 1 s-1 for (R)-mandelate (mutant enzyme F52W/Y64W) [Siddiqi 2005]; 2-8 s-1 for (S)-Mandelate (mutant enzyme Y54W) [Siddiqi 2005]; 10 s-1 for (R)-mandelate (mutant enzyme Y54W) [Siddiqi 2005]; 12 s-1 for (S)-Mandelate (mutant enzyme F52W/Y64W) [Siddiqi 2005]; 159 s-1 for (R)-mandelate (mutant enzyme F52W) [Siddiqi 2005]; 248 s-1 for (S)-Mandelate (mutant enzyme F52W) [Siddiqi 2005]; 467 s-1 for (S)-Mandelate (wild-type enzyme) [Siddiqi 2005]; 526 s-1 for (R)-mandelate (wild-type enzyme) [Siddiqi 2005]; 650 s-1 for (S)-Mandelate [Choi 2007]; 2.95 s-1 for (S)-2-naphthylglycolate (mutant V22F, pH 7.5, 25°C) [Bourque 2008]; 2.95 s-1 for (S)-2-naphthylglycolate (pH 7.5, 3.3 mM Mg2+, mutant V22F) [Bourque 2008]; 3-6 s-1 for (R)-mandelate (mutant V26L, pH 7.5, 25°C) [Bourque 2008]; 3-6 s-1 for (R)-mandelate (pH 7.5, 3.3 mM Mg2+, mutant V26L) [Bourque 2008]; 5.4 s-1 for (R)-2-naphthylglycolate (mutant A25V, pH 7.5, 25°C) [Bourque 2008]; 5.4 s-1 for (S)-2-naphthylglycolate (mutant V26F, pH 7.5, 25°C) [Bourque 2008]; 5.4 s-1 for (R)-2-naphtylglycolate (pH 7.5, 3.3 mM Mg2+, mutant A25V) [Bourque 2008]
kcat in Pseudomonas putida: 5.4 s-1 for (S)-2-naphthylglycolate (pH 7.5, 3.3 mM Mg2+, mutant V26F) [Bourque 2008]; 5.8 s-1 for (S)-2-naphthylglycolate (mutant A25V, pH 7.5, 25°C) [Bourque 2008]; 5.8 s-1 for (S)-2-naphthylglycolate (pH 7.5, 3.3 mM Mg2+, mutant A25V) [Bourque 2008]; 7.1 s-1 for (S)-2-naphthylglycolate (mutant V22I/V29L, pH 7.5, 25°C, presence of 20 mM Mg2+) [Bourque 2008]; 7.1 s-1 for (S)-2-naphthylglycolate (pH 7.5, 3.3 mM Mg2+, mutant V26A/V29L) [Bourque 2008]; 7.3 s-1 for (R)-2-naphthylglycolate (mutant V26F, pH 7.5, 25°C) [Bourque 2008]; 7.3 s-1 for (R)-2-naphtylglycolate (pH 7.5, 3.3 mM Mg2+, mutant V26F) [Bourque 2008]; 8.2 s-1 for (S)-2-naphthylglycolate (mutant V26L, pH 7.5, 25°C) [Bourque 2008]; 8.2 s-1 for (S)-2-naphthylglycolate (pH 7.5, 3.3 mM Mg2+, mutant V26L) [Bourque 2008]; 8.9 s-1 for (S)-2-naphthylglycolate (mutant T24S, pH 7.5, 25°C) [Bourque 2008]; 8.9 s-1 for (S)-2-naphthylglycolate (pH 7.5, 3.3 mM Mg2+, mutant T24S) [Bourque 2008]; 9.7 s-1 for (S)-2-naphthylglycolate (mutant V29F, pH 7.5, 25°C) [Bourque 2008]; 9.7 s-1 for (S)-2-naphthylglycolate (pH 7.5, 3.3 mM Mg2+, mutant V29F) [Bourque 2008]; 9.8 s-1 for (S)-2-naphthylglycolate (mutant V26A/V29L, pH 7.5, 25°C) [Bourque 2008]; 9.8 s-1 for (S)-2-naphthylglycolate (pH 7.5, 3.3 mM Mg2+, mutant V26A/V29L) [Bourque 2008]; 10.4 s-1 for (R)-2-naphthylglycolate (mutant V22F, pH 7.5, 25°C) [Bourque 2008]; 10.4 s-1 for (R)-2-naphtylglycolate (pH 7.5, 3.3 mM Mg2+, mutant V22F) [Bourque 2008]; 10.5 s-1 for (R)-2-naphthylglycolate (mutant V22I/V29L, pH 7.5, 25°C, presence of 20 mM Mg2+) [Bourque 2008]; 10.5 s-1 for (R)-2-naphtylglycolate (pH 7.5, 3.3 mM Mg2+, mutant V22I/V29L) [Bourque 2008]; 11.1 s-1 for (S)-2-naphthylglycolate (mutant V22A, pH 7.5, 25°C) [Bourque 2008]; 11.1 s-1 for (S)-2-naphthylglycolate (pH 7.5, 3.3 mM Mg2+, mutant V22A) [Bourque 2008]; 13 s-1 for (R)-mandelate (mutant A25V, pH 7.5, 25°C) [Bourque 2008]; 13 s-1 for (R)-mandelate (pH 7.5, 3.3 mM Mg2+, mutant A25V) [Bourque 2008]; 14 s-1 for (S)-2-naphthylglycolate (mutant V26A, pH 7.5, 25°C) [Bourque 2008]; 14 s-1 for (R)-2-naphthylglycolate (mutant V26L, pH 7.5, 25°C) [Bourque 2008]; 14 s-1 for (S)-2-naphthylglycolate (pH 7.5, 3.3 mM Mg2+, mutant V26A) [Bourque 2008]; 14 s-1 for (R)-2-naphtylglycolate (pH 7.5, 3.3 mM Mg2+, mutant V26L) [Bourque 2008]; 14.1 s-1 for (R)-2-naphthylglycolate (mutant V29F, pH 7.5, 25°C) [Bourque 2008]; 14.1 s-1 for (R)-2-naphtylglycolate (pH 7.5, 3.3 mM Mg2+, mutant V29F) [Bourque 2008]
kcat in Pseudomonas putida: 15.6 s-1 for (R)-2-naphthylglycolate (mutant V22A, pH 7.5, 25°C) [Bourque 2008]; 15.6 s-1 for (R)-2-naphtylglycolate (pH 7.5, 3.3 mM Mg2+, mutant V22A) [Bourque 2008]; 18.3 s-1 for (R)-2-naphthylglycolate (mutant T24S, pH 7.5, 25°C) [Bourque 2008]; 18.3 s-1 for (R)-2-naphtylglycolate (pH 7.5, 3.3 mM Mg2+, mutant T24S) [Bourque 2008]; 22 s-1 for (S)-Mandelate (mutant A25V, pH 7.5, 25°C) [Bourque 2008]; 22 s-1 for (S)-Mandelate (mutant V26F, pH 7.5, 25°C) [Bourque 2008]; 22 s-1 for (S)-Mandelate (pH 7.5, 3.3 mM Mg2+, mutant A25V) [Bourque 2008]; 22 s-1 for (S)-Mandelate (pH 7.5, 3.3 mM Mg2+, mutant V26F) [Bourque 2008]; 23 s-1 for (R)-2-naphthylglycolate (mutant V26A/V29L, pH 7.5, 25°C) [Bourque 2008]; 23 s-1 for (S)-Mandelate (mutant V26L, pH 7.5, 25°C) [Bourque 2008]; 23 s-1 for (R)-2-naphtylglycolate (pH 7.5, 3.3 mM Mg2+, mutant V26A/V29L) [Bourque 2008]; 23 s-1 for (S)-Mandelate (pH 7.5, 3.3 mM Mg2+, mutant V26L) [Bourque 2008]; 30 s-1 for (R)-2-naphthylglycolate (mutant V26A, pH 7.5, 25°C) [Bourque 2008]; 30 s-1 for (S)-2-naphthylglycolate (mutant V29A, pH 7.5, 25°C) [Bourque 2008]; 30 s-1 for (R)-2-naphtylglycolate (pH 7.5, 3.3 mM Mg2+, mutant V26A) [Bourque 2008]; 30 s-1 for (S)-2-naphthylglycolate (pH 7.5, 3.3 mM Mg2+, mutant V29A) [Bourque 2008]; 32 s-1 for (S)-2-naphthylglycolate (wild-type, pH 7.5, 25°C) [Bourque 2008]; 32 s-1 for (S)-2-naphthylglycolate (pH 7.5, 3.3 mM Mg2+, wild-type) [Bourque 2008]; 33 s-1 for (R)-mandelate (mutant V26F, pH 7.5, 25°C) [Bourque 2008]; 33 s-1 for (R)-mandelate (pH 7.5, 3.3 mM Mg2+, mutant V26F) [Bourque 2008]; 38.4 s-1 for (S)-2-naphthylglycolate (pH 7.5, 20 mM Mg2+, wild-type) [Bourque 2008]; 38.4 s-1 for (S)-2-naphthylglycolate (wild-type, pH 7.5, 25°C, presence of 20 mM Mg2+) [Bourque 2008]; 46 s-1 for (R)-2-naphthylglycolate (wild-type, pH 7.5, 25°C) [Bourque 2008]; 46 s-1 for (R)-2-naphtylglycolate (pH 7.5, 3.3 mM Mg2+, wild-type) [Bourque 2008]; 53 s-1 for (R)-2-naphthylglycolate (mutant V29A, pH 7.5, 25°C) [Bourque 2008]; 53 s-1 for (S)-Mandelate (mutant V29F, pH 7.5, 25°C) [Bourque 2008]; 53 s-1 for (R)-mandelate (mutant V29F, pH 7.5, 25°C) [Bourque 2008]; 53 s-1 for (R)-2-naphtylglycolate (pH 7.5, 3.3 mM Mg2+, mutant V29A) [Bourque 2008]; 53 s-1 for (S)-Mandelate (pH 7.5, 3.3 mM Mg2+, mutant V29F) [Bourque 2008]; 53 s-1 for (R)-mandelate (pH 7.5, 3.3 mM Mg2+, mutant V29F) [Bourque 2008]; 65 s-1 for (S)-2-naphthylglycolate (mutant V29L, pH 7.5, 25°C) [Bourque 2008]; 65 s-1 for (S)-2-naphthylglycolate (pH 7.5, 3.3 mM Mg2+, mutant V29L) [Bourque 2008]
kcat in Pseudomonas putida: 70 s-1 for (R)-2-naphtylglycolate (pH 7.5, 20 mM Mg2+, wild-type) [Bourque 2008]; 70 s-1 for (R)-2-naphthylglycolate (wild-type, pH 7.5, 25°C, presence of 20 mM Mg2+) [Bourque 2008]; 77 s-1 for (S)-Mandelate (mutant V22A, pH 7.5, 25°C) [Bourque 2008]; 77 s-1 for (S)-Mandelate (pH 7.5, 3.3 mM Mg2+ mutant V22A) [Bourque 2008]; 82 s-1 for (R)-mandelate (mutant V22A, pH 7.5, 25°C) [Bourque 2008]; 82 s-1 for (R)-mandelate (pH 7.5, 3.3 mM Mg2+, mutant V22A) [Bourque 2008]; 89 s-1 for (S)-Mandelate (mutant V26A/V29L, pH 7.5, 25°C) [Bourque 2008]; 89 s-1 for (S)-Mandelate (pH 7.5, 3.3 mM Mg2+, mutant V26A/V29L) [Bourque 2008]; 98 s-1 for (S)-Mandelate (mutant V22F, pH 7.5, 25°C) [Bourque 2008]; 98 s-1 for (R)-mandelate (mutant V22F, pH 7.5, 25°C) [Bourque 2008]; 98 s-1 for (S)-Mandelate (pH 7.5, 3.3 mM Mg2+, mutant V22F) [Bourque 2008]; 98 s-1 for (R)-mandelate (pH 7.5, 3.3 mM Mg2+, mutant V22F) [Bourque 2008]; 101 s-1 for (S)-2-naphthylglycolate (mutant V22I, pH 7.5, 25°C, presence of 20 mM Mg2+) [Bourque 2008]; 101 s-1 for (S)-2-naphthylglycolate (pH 7.5, 3.3 mM Mg2+, mutant V22I) [Bourque 2008]; 102 s-1 for (R)-mandelate (mutant T24S, pH 7.5, 25°C) [Bourque 2008]; 102 s-1 for (R)-mandelate (pH 7.5, 3.3 mM Mg2+, mutant T24S) [Bourque 2008]; 106 s-1 for (R)-mandelate (mutant V26A/V29L, pH 7.5, 25°C) [Bourque 2008]; 106 s-1 for (R)-mandelate (pH 7.5, 3.3 mM Mg2+, mutant V26A/V29L) [Bourque 2008]; 120 s-1 for (S)-Mandelate (mutant T24S, pH 7.5, 25°C) [Bourque 2008]; 120 s-1 for (S)-Mandelate (pH 7.5, 3.3 mM Mg2+, mutant T24S) [Bourque 2008]; 137 s-1 for (R)-2-naphthylglycolate (mutant V29L, pH 7.5, 25°C) [Bourque 2008]; 137 s-1 for (R)-2-naphtylglycolate (pH 7.5, 3.3 mM Mg2+, mutant V29L) [Bourque 2008]; 147 s-1 for (R)-2-naphthylglycolate (mutant V22I, pH 7.5, 25°C, presence of 20 mM Mg2+) [Bourque 2008]; 147 s-1 for (R)-2-naphtylglycolate (pH 7.5, 3.3 mM Mg2+, mutant V22I) [Bourque 2008]; 176 s-1 for (S)-Mandelate (mutant V29A, pH 7.5, 25°C) [Bourque 2008]; 176 s-1 for (S)-Mandelate (pH 7.5, 3.3 mM Mg2+, mutant V29A) [Bourque 2008]; 180 s-1 for (S)-Mandelate (mutant V29L, pH 7.5, 25°C) [Bourque 2008]; 180 s-1 for (S)-Mandelate (pH 7.5, 3.3 mM Mg2+, mutant V29L) [Bourque 2008]; 240 s-1 for (R)-mandelate (mutant V29A, pH 7.5, 25°C) [Bourque 2008]; 240 s-1 for (R)-mandelate (pH 7.5, 3.3 mM Mg2+, mutant V29A) [Bourque 2008]; 300 s-1 for (R)-mandelate (mutant V29L, pH 7.5, 25°C) [Bourque 2008]; 300 s-1 for (R)-mandelate (pH 7.5, 3.3 mM Mg2+, mutant V29L) [Bourque 2008]
kcat in Pseudomonas putida: 304 s-1 for (R)-mandelate (mutant V26A, pH 7.5, 25°C) [Bourque 2008]; 304 s-1 for (R)-mandelate (pH 7.5, 3.3 mM Mg2+, mutant V26A) [Bourque 2008]; 470 s-1 for (S)-Mandelate (wild-type, pH 7.5, 25°C) [Bourque 2008]; 470 s-1 for (S)-Mandelate (pH 7.5, 3.3 mM Mg2+, wild-type) [Bourque 2008]; 492 s-1 for (S)-Mandelate (pH 7.5, 20 mM Mg2+, wild-type) [Bourque 2008]; 492 s-1 for (S)-Mandelate (wild-type, pH 7.5, 25°C, presence of 20 mM Mg2+) [Bourque 2008]; 550 s-1 for (S)-Mandelate (mutant V26A, pH 7.5, 25°C) [Bourque 2008]; 550 s-1 for (S)-Mandelate (pH 7.5, 3.3 mM Mg2+, mutant V26A) [Bourque 2008]; 552 s-1 for (R)-mandelate (wild-type, pH 7.5, 25°C) [Bourque 2008]; 552 s-1 for (R)-mandelate (pH 7.5, 3.3 mM Mg2+, wild-type) [Bourque 2008]; 620 s-1 for (R)-mandelate (pH 7.5, 20 mM Mg2+, wild-type) [Bourque 2008]; 620 s-1 for (R)-mandelate (wild-type, pH 7.5, 25°C, presence of 20 mM Mg2+) [Bourque 2008]; 710 s-1 for (S)-Mandelate (mutant V22I/V29L, pH 7.5, 25°C, presence of 20 mM Mg2+) [Bourque 2008]; 710 s-1 for (S)-Mandelate (pH 7.5, 3.3 mM Mg2+, mutant V26A/V29L) [Bourque 2008]; 740 s-1 for (S)-Mandelate (mutant V22I, pH 7.5, 25°C, presence of 20 mM Mg2+) [Bourque 2008]; 740 s-1 for (S)-Mandelate (pH 7.5, 3.3 mM Mg2+, mutant V22I) [Bourque 2008]; 1010 s-1 for (R)-mandelate (mutant V22I/V29L, pH 7.5, 25°C, presence of 20 mM Mg2+) [Bourque 2008]; 1010 s-1 for (R)-mandelate (pH 7.5, 3.3 mM Mg2+, mutant V22I/V29L) [Bourque 2008]; 1150 s-1 for (R)-mandelate (mutant V22I, pH 7.5, 25°C, presence of 20 mM Mg2+) [Bourque 2008]; 1150 s-1 for (R)-mandelate (pH 7.5, 3.3 mM Mg2+, mutant V22I) [Bourque 2008]; 190 s-1 for (S)-Mandelate (recombinant mandelate racemase, putative misfolded form with N-terminal hexahistidine tag, Na-HEPES buffer (0.1 M, pH 7.5), 3.3 mM MgCl2) [Narmandakh 2010]; 472 s-1 for (S)-Mandelate (recombinant mandelate racemase fusion protein bearing an N-terminal StrepII-tag and a C-terminal decahistidine tag, Na-HEPES buffer (0.1 M, pH 7.5), 3.3 mM MgCl2) [Narmandakh 2010]; 940 s-1 for (S)-Mandelate (recombinant mandelate racemase represents correctly folded enzyme, with N-terminal hexahistidine tag, in Na-HEPES buffer (0.1 M, pH 7.5), 3.3 mM MgCl2) [Narmandakh 2010]; 1124 s-1 for (S)-Mandelate (recombinant enzyme replacement of the N-terminal hexahistidine tag by a StrepII-tag appears to ameliorate the folding problem yielding a single enzyme species, Na-HEPES buffer (0.1 M, pH 7.5), 3.3 mM MgCl2) [Narmandakh 2010]; 2 s-1 for (R)-trifluorolactate (pH 7.5, 25°C, recombinant wild-type enzyme) [Nagar 2011]
kcat in Pseudomonas putida: 2.5 s-1 for (S)-trifluorolactate (pH 7.5, 25°C, recombinant wild-type enzyme) [Nagar 2011]; 637 s-1 for (S)-Mandelate (pH 7.5, 25°C, recombinant wild-type enzyme) [Nagar 2011]; 792 s-1 for (R)-mandelate (pH 7.5, 25°C, recombinant wild-type enzyme) [Nagar 2011]; 11.03 s-1 for (R)-mandelamide (pH 7.5, 25°C, wild-type enzyme) [Gu 2014]; 21.17 s-1 for (R)-mandelamide (pH 7.5, 25°C, mutant V26L) [Gu 2014]; 46 s-1 for (2R)-2-naphthylglycolate (pH 7.5, 25°C, wild-type enzyme) [Gu 2014]; 70 s-1 for (2R)-2-naphthylglycolate (pH 7.5, 25°C, wild-type enzyme, in presence of 20 mM MgCl2) [Gu 2014]; 137 s-1 for (2R)-2-naphthylglycolate (pH 7.5, 25°C, mutant V29L) [Gu 2014]; 147 s-1 for (2R)-2-naphthylglycolate (pH 7.5, 25°C, mutant V22I) [Gu 2014]; 388 s-1 for (R)-3-chloromandelate (pH 7.5, 25°C, mutant V29L) [Gu 2014]; 469 s-1 for (R)-3-chloromandelate (pH 7.5, 25°C, wild-type enzyme) [Gu 2014]; 507 s-1 for (R)-3-chloromandelate (pH 7.5, 25°C, mutant Y54F) [Gu 2014]; 510 s-1 for (R)-3-chloromandelate (pH 7.5, 25°C, mutant V26I/Y54V) [Gu 2014]; 559 s-1 for (R)-3-chloromandelate (pH 7.5, 25°C, mutant V26S) [Gu 2014]; 565 s-1 for (R)-3-chloromandelate (pH 7.5, 25°C, mutant Y54L) [Gu 2014]; 637 s-1 for (R)-3-chloromandelate (pH 7.5, 25°C, mutant V22I) [Gu 2014]; 913 s-1 for (R)-3-chloromandelate (pH 7.5, 25°C, mutant L319F) [Gu 2014]; 953 s-1 for (R)-3-chloromandelate (pH 7.5, 25°C, mutant Y54A) [Gu 2014]; 1030 s-1 for (R)-3-chloromandelate (pH 7.5, 25°C, mutant V26I/Y54I) [Gu 2014]; 1160 s-1 for (R)-3-chloromandelate (pH 7.5, 25°C, mutant Y54V) [Gu 2014]; 1220 s-1 for (R)-3-chloromandelate (pH 7.5, 25°C, mutant V22L) [Gu 2014]; 1520 s-1 for (R)-3-chloromandelate (pH 7.5, 25°C, mutant Y54I) [Gu 2014]; 1710 s-1 for (R)-3-chloromandelate (pH 7.5, 25°C, mutant V26L) [Gu 2014]; 2020 s-1 for (R)-3-chloromandelate (pH 7.5, 25°C, mutant V26I) [Gu 2014]; 0.9 s-1 for (R)-2-chloromandelate (wild-type enzyme, pH 7.5, 25°C) [Yang 2017]; 0.99 s-1 for (S)-2-chloromandelate (wild-type enzyme, pH 7.5, 25°C) [Yang 2017]; 1.23 s-1 for (R)-2-chloromandelate (mutant Y45F, pH 7.5, 25°C) [Yang 2017]; 1.33 s-1 for (S)-2-chloromandelate (mutant Y45F, pH 7.5, 25°C) [Yang 2017]; 1.45 s-1 for (R)-2-chloromandelate (mutant V29I, pH 7.5, 25°C) [Yang 2017]; 1.73 s-1 for (R)-2-chloromandelate (mutant V29I/Y45F, pH 7.5, 25°C) [Yang 2017]; 1.82 s-1 for (R)-2-chloromandelate (mutant V22I, pH 7.5, 25°C) [Yang 2017]; 1.83 s-1 for (S)-2-chloromandelate (mutant V29I, pH 7.5, 25°C) [Yang 2017]

References:
[Kenyon 1979] Kenyon, G.L.; Hegeman, G.D. Mandelate racemase (1979), Adv. Enzymol. Relat. Areas Mol. Biol., 50, 325-360.
[Hegeman 1970a] Hegeman, G.D. Mandelate racemase (Pseudomonas putida) (1970), Methods Enzymol., 17, 670-674.
[Hegeman 1970b] Hegeman, G.D.; Rosenberg, E.Y.; Kenyon, G.L. Mandelic acid racemase from Pseudomonas putida. Purification and properties of the enzyme (1970), Biochemistry, 9, 4029-4036.
[Schafer 1996] Schafer, S.L.; Barrett, W.C.; Kallarakal, A.T.; Mitra, B.; Kozarich, J.W.; Gerlt, J.A. Mechanism of the reaction catalyzed by mandelate racemase: structure and mechanistic properties of the D270N mutant (1996), Biochemistry, 35, 5662-5669.
[Landro 1991] Landro, J.A.; Kallarakal, A.T.; Ransom, S.C.; Gerlt, J.A.; Kozarich, J.W.; Neidhart, D.J.; Kenyon, G.L. Mechanism of the reaction catalyzed by mandelate racemase. 3. Asymmetry in reactions catalyzed by the H297N mutant (1991), Biochemistry, 30, 9274-9281.
[Li 1995] Li, R.; Powers, V.M.; Kozarich, J.W.; Kenyon, G.L. Racemization of vinylglycolate catalyzed by mandelate racemase (1995), J. Org. Chem., 60, 3347-3351.
[Kallarakal 1995] Kallarakal, A.T.; Mitra, B.; Kozarich, J.W.; Gerlt, J.A.; Clifton, J.G.; Petsko, G.A.; Kenyon, G.L. Mechanism of the reaction catalyzed by mandelate racemase: structure and mechanistic properties of the K166R mutant (1995), Biochemistry, 34, 2788-2797.
[Stecher 1997] Stecher, H.; Felfer, U.; Faber, K. Large-scale production of mandelate racemase by Pseudomonas putida ATCC 12633: optimization of enzyme induction and development of a stable crude enzyme preparation (1997), J. Biotechnol., 56, 33-40.
[Mitra 1995] Mitra, B.; Kallarakal, A.T.; Kozarich, J.W.; Gerlt, J.A.; Clifton, J.G.; Petsko, G.A.; Kenyon, G.L. Mechanism of the reaction catalyzed by mandelate racemase: importance of electrophilic catalysis by glutamic acid 317 (1995), Biochemistry, 34, 2777-2787.
[ST.Maurice 2000] ST.Maurice, M.; Bearne, S.L. Reaction intermediate analogues for mandelate racemase: interaction between Asn 197 and the alpha-hydroxyl of the substrate promotes catalysis (2000), Biochemistry, 39, 13324-13335.
[St Maurice 2002] St Maurice, M.; Bearne, S.L. Kinetics and thermodynamics of mandelate racemase catalysis (2002), Biochemistry, 41, 4048-4058.
[St Maurice 2004] St Maurice, M.; Bearne, S.L. Hydrophobic nature of the active site of mandelate racemase (2004), Biochemistry, 43, 2524-2532.
[Siddiqi 2005] Siddiqi, F.; Bourque, J.R.; Jiang, H.; Gardner, M.; St Maurice, M.; Blouin, C.; Bearne, S.L. Perturbing the hydrophobic pocket of mandelate racemase to probe phenyl motion during catalysis (2005), Biochemistry, 44, 9013-9021.
[Burley 2005] Burley, R.K.; Bearne, S.L. Inhibition of mandelate racemase by the substrate-intermediate-product analogue 1,1-diphenyl-1-hydroxymethylphosphonate (2005), Bioorg. Med. Chem. Lett., 15, 4342-4344.
[Choi 2007] Choi, W.J.; Lee, K.Y.; Kang, S.H.; Lee, S.B. Biocatalytic enantioconvergent separation of racemic mandelic acid (2007), Sep. Purif. Technol., 53, 178-182.
[Bourque 2008] Bourque, J.R.; Bearne, S.L. Mutational analysis of the active site flap (20s loop) of mandelate racemase (2008), Biochemistry, 47, 566-578.
[Narmandakh 2010] Narmandakh, A.; Bearne, S.L. Purification of recombinant mandelate racemase: improved catalytic activity (2010), Protein Expr. Purif., 69, 39-46.
[Nagar 2011] Nagar, M.; Narmandakh, A.; Khalak, Y.; Bearne, S.L. Redefining the minimal substrate tolerance of mandelate racemase. Racemization of trifluorolactate (2011), Biochemistry, 50, 8846-8852.
[Nagar 2014] Nagar, M.; Lietzan, A.D.; St Maurice, M.; Bearne, S.L. Potent inhibition of mandelate racemase by a fluorinated substrate-product analogue with a novel binding mode (2014), Biochemistry, 53, 1169-1178.
[Gu 2014] Gu, J.; Liu, M.; Guo, F.; Xie, W.; Lu, W.; Ye, L.; Chen, Z.; Yuan, S.; Yu, H. Virtual screening of mandelate racemase mutants with enhanced activity based on binding energy in the transition state (2014), Enzyme Microb. Technol., 55, 121-127.
[Yang 2017] Yang, C.; Ye, L.; Gu, J.; Yang, X.; Li, A.; Yu, H. Directed evolution of mandelate racemase by a novel high-throughput screening method (2017), Appl. Microbiol. Biotechnol., 101, 1063-1072 .